Current Challenges and Future Perspectives of Renal Tubular Dysfunction in Diabetic Kidney Disease
Current Challenges and Future Perspectives of Renal Tubular Dysfunction in Diabetic Kidney Disease. Suyan Duan, et al. Front Endocrinol (Lausanne). 2021;12:661185. PMC8223745, F1

The main mechanism of tubular damage in DKD. Diabetogenic stimuli including high-glucose, oxygen metabolic disorder, inflammation, fibrosis, and apoptosis result in a wide range of injured pathway such as MAPK, PKC signaling. High-mobility group box 1 (HMGB1), s100/calgranulins and advanced glycation end products (AGEs) are danger-associated molecular patterns (DAMPs) that activate cell surface pattern recognition receptors (PRRs), induce signaling events to promote the development of inflammation in DKD. Another mechanism that also might contribute to tubular damage is the increased renal content of HIF1-α. Multiple effects on proximal tubule ultimately result in impaired reabsorption, inflammation and fibrosis, which contribute to tubule injury and therefore DKD.

Candidate Homo sapiens genes, from OCR of the figure and alias matching: ATF2, ICAM1, HMGB1, TLR2, TLR4, MYD88, IRAK1, IRAK4, JAK1, JAK2, STAT1, STAT3, MFN1, KLF6, SGK1
